EC 1.1.99.4: dehydrogluconate dehydrogenase (BRENDA)
Reaction: 2-dehydro-D-gluconate + acceptor = 2,5-didehydro-D-gluconate + reduced acceptor
Class: Oxidoreductases > Acting on the CH-OH group of donors > With unknown physiological acceptors
Synonyms: 2-keto-D-gluconate dehydrogenase, 2-keto-gluconate dehydrogenase, 2-oxogluconate dehydrogenase, 2KGDH, alpha-ketogluconate dehydrogenase, dehydrogenase, ketogluconate, ketogluconate dehydrogenase
BRENDA pathways: ketogluconate metabolism
MetaCyc pathways: L-ascorbate biosynthesis VIII (engineered pathway)

Protein in Gluconobacter oxydans: i.e. Acetobacter melanogenus [Datta 1956]; studied in [McIntire 1985, Shinagawa 1982, Shinagawa 1981, Shinagawa 1976]; A0A0B6VQJ4, A0A0B6VN56, A0A0B6VKP6 (cytochrome c subunit and large subunit and small subunit) [Kataoka 2015]
Natural substrates and products in Gluconobacter oxydans: 2-dehydro-D-gluconate + acceptor -> ? (enzyme is the primary dehydrogenase of the 2-keto-D-gluconate oxidizing system) [Shinagawa 1982]
Substrates and products in Gluconobacter oxydans: 2-dehydro-D-gluconate + 2,6-dichlorophenolindophenol -> 2,5-didehydro-D-gluconate + ? [Datta 1956, Shinagawa 1976]; 2-dehydro-D-gluconate + methylene blue -> 2,5-didehydro-D-gluconate + ? (methylene blue is not as effective as 2,6-dichlorophenolindophenol) [Datta 1956]; 2-dehydro-D-gluconate + pyocyanine -> 2,5-didehydro-D-gluconate + ? (pyocyanine is not as effective as 2,6-dichlorophenolindophenol) [Datta 1956]; 2-dehydro-D-gluconate + ferricyanide -> 2,5-didehydro-D-gluconate + ferrocyanide [Shinagawa 1982, Shinagawa 1981, Kataoka 2015]; 2-dehydro-D-gluconate + nitro blue tetrazolium -> 2,5-didehydro-D-gluconate + ? [Shinagawa 1982]; 2-dehydro-D-gluconate + phenazine methosulfate -> 2,5-didehydro-D-gluconate + ? [Shinagawa 1982]; the enzyme is completely inert toward 5-oxoglutarate, D-gluconate, D-glucose, D-sorbitol, L-lactate, L-malate, and D-fructose [Kataoka 2015]
Cofactors in Gluconobacter oxydans: flavin flavoprotein [McIntire 1985]; flavin contains 8alpha-(N3-histidyl) riboflavin in the dinucleotide form [McIntire 1985]; cytochrome (contains a cytochrome component) [Shinagawa 1982]; flavin (flavoprotein) [Shinagawa 1982, Shinagawa 1981]; cytochrome (contains 0.91 mol of tightly bound c-type cytochrome per mol of enzyme) [Shinagawa 1981]; flavin (contains 0.44 mol of covalently bound flavin per mol of enzyme) [Shinagawa 1981]
Inhibitors (-) in Gluconobacter oxydans: CN- (1 mM, 40% inhibition) [Datta 1956]; citrate [Shinagawa 1982]; CN- [Shinagawa 1982]; not: sulfhydryl reagents [Shinagawa 1982]; oxalate [Shinagawa 1982]; oxamate [Shinagawa 1982]; succinate [Shinagawa 1982]; metal chelators; not: sulfhydryl reagents [Shinagawa 1981]
KM in Gluconobacter oxydans: 50 mM for 2-dehydro-D-gluconate (reaction with ferricyanide) [Shinagawa 1982, Shinagawa 1981]
Specific activity in Gluconobacter oxydans: 1.247 µmol/min/mg [Shinagawa 1982, Shinagawa 1981]
Localisation in Gluconobacter oxydans: membrane (outer surface of cytoplasmic membrane) [Shinagawa 1982]; membrane [Shinagawa 1981, Kataoka 2015]
Subunits in Gluconobacter oxydans: trimer (1 * 61000, flavoprotein + 1 * 47000, cytochrome component, + 1 * 25000, function unclear, SDS-PAGE) [Shinagawa 1982, Shinagawa 1981]; trimer (a small subunit, a large subunit, and a cytochrome c subunit) [Kataoka 2015]
Molecular weight in Gluconobacter oxydans: 25000 Da (1 * 61000, flavoprotein + 1 * 47000, cytochrome component, + 1 * 25000, function unclear, SDS-PAGE) [Shinagawa 1982, Shinagawa 1981]; 47000 Da (1 * 61000, flavoprotein + 1 * 47000, cytochrome component, + 1 * 25000, function unclear, SDS-PAGE) [Shinagawa 1982, Shinagawa 1981]; 61000 Da (1 * 61000, flavoprotein + 1 * 47000, cytochrome component, + 1 * 25000, function unclear, SDS-PAGE) [Shinagawa 1982, Shinagawa 1981]
pH optimum in Gluconobacter oxydans: 4 [Shinagawa 1982, Shinagawa 1981]
Temperature optimum in Gluconobacter oxydans: 39 °C [Shinagawa 1982, Shinagawa 1981]
pH stability in Gluconobacter oxydans: 5-8 (stable from pH 5.0 to pH 8.0) [Shinagawa 1982, Shinagawa 1981]
Stability in Gluconobacter oxydans: Triton X-100 stabilizes [Shinagawa 1982, Shinagawa 1981]
Cloning in Gluconobacter oxydans: expressed in Gluconobacter japonicas strain NBRC3271 [Kataoka 2015]
Purification in Gluconobacter oxydans: partial [Datta 1956]
Names used in Gluconobacter oxydans: 2-keto-gluconate dehydrogenase [Kataoka 2015]; 2KGDH [Kataoka 2015]

Protein in Gluconobacter sp.: studied in [Ameyama 1982]
Substrates and products in Gluconobacter sp.: 2-dehydro-D-gluconate + ferricyanide -> 2,5-didehydro-D-gluconate + ferrocyanide [Ameyama 1982]
Localisation in Gluconobacter sp.: membrane [Ameyama 1982]
Application in Gluconobacter sp.: analysis (enzymic microdetermination of 2-keto-D-gluconate) [Ameyama 1982]

Protein in Gluconobacter oxydans NBRC3293: A0A0B6VQJ4, A0A0B6VN56, A0A0B6VKP6 (cytochrome c subunit and large subunit and small subunit) [Kataoka 2015]
Substrates and products in Gluconobacter oxydans NBRC3293: 2-dehydro-D-gluconate + ferricyanide -> 2,5-didehydro-D-gluconate + ferrocyanide [Kataoka 2015]; the enzyme is completely inert toward 5-oxoglutarate, D-gluconate, D-glucose, D-sorbitol, L-lactate, L-malate, and D-fructose [Kataoka 2015]

Protein in Ewingella americana / Pantoea cypripedii / Rahnella aquatilis / Serratia grimesii / Serratia liquefaciens / Serratia marcescens / Shimwellia blattae / Tatumella ptyseos: studied in [Bouvet 1989]
Natural substrates and products in Ewingella americana / Pantoea cypripedii / Rahnella aquatilis / Serratia grimesii / Serratia liquefaciens / Serratia marcescens / Shimwellia blattae / Tatumella ptyseos: 2-dehydro-D-gluconate + acceptor -> ? (enzyme of the D-glucose oxidation pathway) [Bouvet 1989]

Protein in Frateuria aurantia: IFO 3245 [Shinagawa 1976]
Substrates and products in Frateuria aurantia: 2-dehydro-D-gluconate + 2,6-dichlorophenolindophenol -> 2,5-didehydro-D-gluconate + ? [Shinagawa 1976]

Protein in Gluconacetobacter liquefaciens / Gluconobacter sphaericus: studied in [Shinagawa 1976]
Substrates and products in Gluconacetobacter liquefaciens / Gluconobacter sphaericus: 2-dehydro-D-gluconate + 2,6-dichlorophenolindophenol -> 2,5-didehydro-D-gluconate + ? [Shinagawa 1976]

References:
[Datta 1956] Datta, A.G.; Katznelson, H. The oxidation of 2-ketogluconate by a partially purified enzyme from Acetobacter melanogenum (1956), Arch. Biochem. Biophys., 65, 576-578.
[Bouvet 1989] Bouvet, O.M.M.; Lenormand, P.; Grimont, P.A.D. Taxonomic diversity of the D-glucose oxidation pathway in the Enterobacteriaceae (1989), Int. J. Syst. Bacteriol., 39, 61-67.
[McIntire 1985] McIntire, W.; Singer, T.P.; Ameyama, M.; Adachi, O.; Matsushita, K.; Shinagawa, E. Identification of the covalently bound flavins of D-gluconate dehydrogenases from Pseudomonas aeruginosa and Pseudomonas fluorescens and of 2-keto-D-gluconate dehydrogenase from Gluconobacter melanogenus (1985), Biochem. J., 231, 651-654.
[Ameyama 1982] Ameyama, M. Enzymic microdetermination of D-glucose, D-fructase, D-gluconate, 2-keto-D-gluconate, aldehyde, and alcohol with membrane-bound dehydrogenase (1982), Methods Enzymol., 89, 20-29.
[Shinagawa 1982] Shinagawa, E.; Ameyama, M. 2-Keto-D-gluconate dehydrogenase from Gluconobacter melanogenum, membrane-bound (1982), Methods Enzymol., 89, 194-198.
[Shinagawa 1981] Shinagawa, E.; Matsushita, K.; Adachi, O.; Ameyama, M. Purification and characterization of 2-keto-D-gluconate dehydrogenase from Gluconobacter melanogenus (1981), Agric. Biol. Chem., 45, 1079-1085.
[Shinagawa 1976] Shinagawa, E.; Chiyonobu, T.; Adachi, O.; Ameyama, M. Distribution and solubilization of particulate gluconate dehydrogenase in acetic acid bacteria (1976), Agric. Biol. Chem., 40, 475-483.
[Kataoka 2015] Kataoka, N.; Matsutani, M.; Yakushi, T.; Matsushita, K. Efficient production of 2,5-diketo-D-gluconate via heterologous expression of 2-ketogluconate dehydrogenase in Gluconobacter japonicus (2015), Appl. Environ. Microbiol., 81, 3552-3560.